# Protein ElaA (elaA, b2267, UniProt P0AEH3)

Organism: Escherichia coli K-12 MG1655
General function: N-terminal protein amino acid acetylation